MNXR206727: reaction in the MetaNetX namespace

Reaction: 2 L-dehydroascorbic acid (MNXM1108062) + 5,9-cyclo-6,8,12-trihydroxy-(10E,14Z)-eicosadienoic acid (MNXM1560416) + H2O (WATER) = 5,9-cyclo-6,8-cycloperoxy-12-hydroperoxy-(10E,14Z)-eicosadienoic acid (MNXM1560415) + 2 H(+) (MNXM1) + 2 L-ascorbate (MNXM727871)
Mass and charge balanced.
Compounds:
- L-dehydroascorbic acid (MNXM1108062; chebi:27956), C6H6O6, charge 0, SMILES O=C1O[C@H]([C@@H](O)CO)C(=O)C1=O
- 5,9-cyclo-6,8,12-trihydroxy-(10E,14Z)-eicosadienoic acid (MNXM1560416; vmhM:CE5931), C20H33O5, charge -1, SMILES CCCCC/C=C\CC(O)/C=C/[C@@H]1C(O)CC(O)[C@H]1CCCC(=O)[O-]
- H2O (WATER; mnx:WATER), H2O, charge 0, SMILES [H]O[H]
- 5,9-cyclo-6,8-cycloperoxy-12-hydroperoxy-(10E,14Z)-eicosadienoic acid (MNXM1560415; vmhM:CE5930), C20H31O6, charge -1, SMILES CCCCC/C=C/CC(/C=C/[C@@H]1C2CC(OO2)[C@H]1CCCC(=O)[O-])OO
- H(+) (MNXM1; mnx:PROTON), H, charge 1, SMILES [H+]
- L-ascorbate (MNXM727871; chebi:38290), C6H7O6, charge -1, SMILES O=C1O[C@H]([C@@H](O)CO)C([O-])=C1O

The same reaction in each source database:
- VMH RE3456C: 2 h + 2 L-ascorbate + 5,9-cyclo-6,8-cycloperoxy-12-hydroperoxy-(10E,14Z)-eicosadienoic acid => Water + 2 dehydroascorbide(1-) + 5,9-cyclo-6,8,12-trihydroxy-(10E,14Z)-eicosadienoic acid
